Reaction: O2 + L-Dopa <-> 5-(L-alanin-3-yl)-2-hydroxy-cis,cis-muconate 6-semialdehyde (SABIO-RK)
Pathways: Tyrosine metabolism
KEGG Reaction: R02076